Reaction: 6-phospho-D-glucono-1,5-lactone (MNXM1104491) + H(+) (MNXM1) + NADPH (MNXM738702) = alpha-D-glucose 6-phosphate (MNXM1105855) + NADP(+) (MNXM5)
Mass and charge balanced.
Compounds:
- 6-phospho-D-glucono-1,5-lactone (MNXM1104491; chebi:57955), C6H9O9P, charge -2, SMILES O=C1O[C@H](COP(=O)([O-])[O-])[C@@H](O)[C@H](O)[C@H]1O
- H(+) (MNXM1; mnx:PROTON), H, charge 1, SMILES [H+]
- NADPH (MNXM738702; chebi:57783), C21H26N7O17P3, charge -4, SMILES NC(=O)C1=CN([C@@H]2O[C@H](COP(=O)([O-])OP(=O)([O-])OC[C@H]3O[C@@H](N4C=NC5=C4N=CN=C5N)[C@H](OP(=O)([O-])[O-])[C@@H]3O)[C@@H](O)[C@H]2O)C=CC1
- alpha-D-glucose 6-phosphate (MNXM1105855; chebi:58225), C6H11O9P, charge -2, SMILES O=P([O-])([O-])OC[C@H]1O[C@H](O)[C@H](O)[C@@H](O)[C@@H]1O
- NADP(+) (MNXM5; chebi:58349), C21H25N7O17P3, charge -3, SMILES NC(=O)C1=CC=C[N+]([C@@H]2O[C@H](COP(=O)([O-])OP(=O)([O-])OC[C@H]3O[C@@H](N4C=NC5=C4N=CN=C5N)[C@H](OP(=O)([O-])[O-])[C@@H]3O)[C@@H](O)[C@H]2O)=C1

The same reaction in each source database:
- BiGG: 6-phospho-D-glucono-1,5-lactone + H+ + Nicotinamide adenine dinucleotide phosphate - reduced = Nicotinamide adenine dinucleotide phosphate + Alpha-D-glucose 6 phosphate
- BiGG: 6-phospho-D-glucono-1,5-lactone + H+ + Nicotinamide adenine dinucleotide phosphate - reduced = Alpha-D-glucose 6 phosphate + Nicotinamide adenine dinucleotide phosphate
- ModelSEED: NADP + alpha-D-Glucose 6-phosphate = NADPH + H+ + 6-phospho-D-glucono-1-5-lactone

Names: Glucose-6-phosphate-1-dehydrogenase (g6p-A); Glucose 6-phosphate dehydrogenase (g6p-A); D-glucose-6-phosphate:NADP+ 1-oxidoreductase; R00835; glucose 6-phosphate dehydrogenase (g6p-A); R_G6PADHh; glucose-6-phosphate dehydrogenase (NADP(+))
EC numbers: 1.1.1.49 (glucose-6-phosphate dehydrogenase (NADP(+)))
Source identifiers: BiGG G6PADH, BiGG G6PADHh, ModelSEED rxn15072, ModelSEED rxn35355
MetaNetX MNXR192435
